MRPL25 (SGD:S000003308)
Organism: Saccharomyces cerevisiae S288C
Type: Gene Ontology causal activity model

Annotated activities:
- MRPL25 acts in mitochondrial translation [PMID 12392552]
- MRPL25 has structural constituent of ribosome [PMID 12392552]
Other statements:
- MRPL25 (located in mitochondrion) [PMID 24769239]
- MRPL25 (part of mitochondrial large ribosomal subunit) [PMID 12392552]